# PCDHA9
Organism: Homo sapiens
Protein name: Protocadherin alpha-9

Ligands in cell-cell communication lists:
PCDHA9 (Protocadherin alpha-9): listed by CellChatDB v2; PCDH signalling; cell-cell contact; PMID 35253643, 32694982
PCDHGB1 (Protocadherin gamma-B1): listed by NicheNet v1; predicted